SynGO synapse annotation of Rtn4r
GO-CAM causal activity model. Organism: Rattus norvegicus.
Rationale: Representative electron microscopic images showing Reticulon-4 receptor immunoreactive gold particles in the presynaptic compartment in the motor cortex. 24/11/2017 Pim - Most immunoparticles seem to be present on SVs. This annotation is not made because the presumed function is on the plasma membrane, but this is not shown in the paper.. Experimental description: "Adult male Sprague Dawley rats (5- 6 weeks, 190-220 g; Janvier) were used for LTP, LTD, in vivo motor learning, and electron microscopy experiments.". p. 8686

Annotated activities:
1. activity of Rtn4r [PMID 24966370]
   occurs in: presynapse (part of glutamatergic synapse (part of cerebral cortex)) [PMID 24966370]

Gene products: Rtn4r